TGFA-overexpression to RAS-ERK signaling pathway
KEGG network element N00230, Homo sapiens
Type: Variant

Definition:
TGFA* -> EGFR -> GRB2 -> SOS -> RAS -> RAF -> MEK -> ERK

Steps:
1. TGFA* activates EGFR.
2. EGFR activates GRB2.
3. GRB2 activates SOS (SOS1, SOS2).
4. SOS activates RAS (HRAS, KRAS, NRAS).
5. RAS activates RAF (ARAF, BRAF, RAF1).
6. RAF activates MEK (MAP2K1, MAP2K2).
7. MEK activates ERK (MAPK1, MAPK3).

Variants:
* 7039v1 (TGFA*)  TGFA overexpression

Genes:
* TGFA; transforming growth factor alpha (GeneID 7039)
* EGFR; epidermal growth factor receptor (GeneID 1956)
* GRB2; growth factor receptor bound protein 2 (GeneID 2885)
* SOS1; SOS Ras/Rac guanine nucleotide exchange factor 1 (GeneID 6654)
* SOS2; SOS Ras/Rho guanine nucleotide exchange factor 2 (GeneID 6655)
* HRAS; HRas proto-oncogene, GTPase (GeneID 3265)
* KRAS; KRAS proto-oncogene, GTPase (GeneID 3845)
* NRAS; NRAS proto-oncogene, GTPase (GeneID 4893)
* ARAF; A-Raf proto-oncogene, serine/threonine kinase (GeneID 369)
* BRAF; B-Raf proto-oncogene, serine/threonine kinase (GeneID 673)
* RAF1; Raf-1 proto-oncogene, serine/threonine kinase (GeneID 5894)
* MAP2K1; mitogen-activated protein kinase kinase 1 (GeneID 5604)
* MAP2K2; mitogen-activated protein kinase kinase 2 (GeneID 5605)
* MAPK1; mitogen-activated protein kinase 1 (GeneID 5594)
* MAPK3; mitogen-activated protein kinase 3 (GeneID 5595)

Network maps:
* Colorectal cancer (nt06260)
* Hepatocellular carcinoma (nt06263)
* ERK signaling (cancer) (nt06210)

Pathways:
* Colorectal cancer (hsa05210)
* Hepatocellular carcinoma (hsa05225)

Diseases:
* Colorectal cancer (H00020)
* Hepatocellular carcinoma (H00048)

References:
* Whittaker S et al. The role of signaling pathways in the development and treatment of hepatocellular carcinoma. Oncogene 29:4989-5005 (2010) doi:10.1038/onc.2010.236
* Breuhahn K et al. Dysregulation of growth factor signaling in human hepatocellular carcinoma. Oncogene 25:3787-800 (2006) doi:10.1038/sj.onc.1209556
* Hutchinson RA et al. Epidermal growth factor receptor immunohistochemistry: new opportunities in metastatic colorectal cancer. J Transl Med 13:217 (2015) doi:10.1186/s12967-015-0531-z
* Cohen G et al. Epidermal growth factor receptor signaling is up-regulated in human colonic aberrant crypt foci. Cancer Res 66:5656-64 (2006) doi:10.1158/0008-5472.CAN-05-0308
